Vitamin B6 metabolism
Source: PANTHER, through Pathway Commons. Organism: Homo sapiens.
The pairs below are inferred automatically from reactions and complexes. Any citations are for those, not for the pair itself.

Binary relations derived from the pathway's reactions:
- PDXK catalyses a step that precedes the step catalysed by PNPO [PMID 6380540, 10987144, 12824491, 15182361, 15249053].
- PNPO catalyses a step that precedes the step catalysed by PDXK.
- pyridoxamine is consumed under control of PDXK [PMID 10987144, 15249053]; PNPO.
- pyridoxine is consumed under control of PDXK [PMID 10987144, 15249053].
- pyridoxal is consumed under control of PNPO.
- Each of pyridoxamine 5'-phosphate, pyridoxine 5'-phosphate is consumed under control of PDXK; PNPO [PMID 15182361].
- pyridoxal 5'-phosphate is consumed under control of PDXK, PNPO.
- 3-amino-2-oxopropyl phosphate is used to produce pyridoxine 5'-phosphate.
- Each of pyruvate, 2-oxoglutarate(2-) is used to produce D-alanine, D-glutamate(2-), pyridoxamine 5'-phosphate.
- pyridoxamine is used to produce pyridoxal; pyridoxamine 5'-phosphate [PMID 10987144, 15249053].
- pyridoxine is used to produce isopyridoxal; pyridoxine 5'-phosphate [PMID 10987144, 15249053].
- 4-pyridoxolactone is used to produce 4-pyridoxate.
- pyridoxal is used to produce pyridoxine [PMID 6088736, 9601034]; 4-pyridoxolactone; 4-pyridoxate [PMID 6380540].
- pyridoxamine 5'-phosphate is used to produce pyridoxal 5'-phosphate, pyridoxamine.
- pyridoxal 5'-phosphate is used to produce D-alanine, D-glutamate(2-), pyridoxal, pyridoxamine 5'-phosphate, pyridoxine 5'-phosphate.
- pyridoxine 5'-phosphate is used to produce hydrogen peroxide [PMID 15182361]; pyridoxal 5'-phosphate, pyridoxine.
- PDXK controls production of pyridoxal, pyridoxamine, pyridoxine; pyridoxamine 5'-phosphate, pyridoxine 5'-phosphate [PMID 10987144, 15249053]; pyridoxal 5'-phosphate [PMID 18346762].
- PNPO controls production of hydrogen peroxide [PMID 6380540, 12824491, 15182361]; pyridoxal, pyridoxal 5'-phosphate, pyridoxine, pyridoxine 5'-phosphate.
- pyruvate reacts with 2-oxoglutarate(2-), pyridoxal 5'-phosphate.
- 2-oxoglutarate(2-) reacts with pyridoxal 5'-phosphate.

Genes (2): PDXK, PNPO
Small molecules (15): 2-oxoglutarate(2-); 3-amino-2-oxopropyl phosphate; 4-pyridoxate; 4-pyridoxolactone; D-alanine; D-glutamate(2-); hydrogen peroxide; isopyridoxal; pyridoxal; pyridoxal 5'-phosphate; pyridoxamine; pyridoxamine 5'-phosphate; pyridoxine; pyridoxine 5'-phosphate; pyruvate